One subsystem of iECSP_1301, a genome-scale metabolic model of Escherichia coli O157:H7 str. TW14359: 14 reactions and 21 genes.

1. Fumarate reductase, EC 1.3.99.1
   2-Demethylmenaquinol 8 + Fumarate → 2-Demethylmenaquinone 8 + Succinate  (cytosol)
   Genes: frdD and frdC and frdB and frdA
   MetaNetX MNXR99639

2. Succinyl-CoA synthetase (ADP-forming), EC 6.2.1.5
   ATP + CoA + Succinate ⇌ ADP + Phosphate + Succinyl-CoA  (cytosol)
   Genes: sucC and sucD
   Rhea 17664, 17663; KEGG R00405; MetaNetX MNXR104635

3. Fumarase, EC 4.2.1.2
   Fumarate + H2O ⇌ L-Malate  (cytosol)
   Genes: fumA or fumC
   Rhea 12463, 12461; KEGG R01082; MetaNetX MNXR99705

4. Malate dehydrogenase, EC 1.1.1.37, 1.1.1.299
   L-Malate + NAD+ ⇌ H+ + NADH + Oxaloacetate  (cytosol)
   Genes: mdh
   Rhea 21432, 21433; KEGG R00342; MetaNetX MNXR101439

5. Citrate synthase, EC 2.3.3.16, 2.3.3.1, 2.3.3.3
   Acetyl-CoA + H2O + Oxaloacetate → Citrate + CoA + H+  (cytosol)
   Genes: gltA
   Rhea 16847, 16846; KEGG R00351; MetaNetX MNXR96920

6. Aconitase (half-reaction A, Citrate hydro-lyase), EC 4.2.1.3
   Citrate ⇌ Cis-Aconitate + H2O  (cytosol)
   Genes: acnB or acnA
   Rhea 10230, 10229; KEGG R01325; MetaNetX MNXR95386

7. Aconitase (half-reaction B, Isocitrate hydro-lyase), EC 4.2.1.3
   Cis-Aconitate + H2O ⇌ Isocitrate  (cytosol)
   Genes: acnB or acnA
   Rhea 22145, 22144; KEGG R01900; MetaNetX MNXR95387

8. Isocitrate dehydrogenase (NADP), EC 1.1.1.42
   Isocitrate + NADP+ ⇌ 2-Oxoglutarate + CO2 + NADPH  (cytosol)
   Genes: icd
   Rhea 19629, 19630; KEGG R00267; MetaNetX MNXR100781

9. 2-Oxogluterate dehydrogenase, EC 1.2.1.52, 2.3.1.61, 1.8.1.4, 1.2.4.2
   2-Oxoglutarate + CoA + NAD+ → CO2 + NADH + Succinyl-CoA  (cytosol)
   Genes: lpd and sucA and sucB
   Rhea 27789, 27788; KEGG R08549; MetaNetX MNXR95655

10. Citrate lyase, EC 4.1.3.6
   Citrate → Acetate + Oxaloacetate  (cytosol)
   Genes: (citF and citE and citD) and citX
   Rhea 10763, 10762; KEGG R00362; MetaNetX MNXR96731

11. Malate oxidase, EC 1.1.5.4
   L-Malate + O2 ⇌ Hydrogen peroxide + Oxaloacetate  (cytosol)
   Rhea 10513, 10512; KEGG R00360; MetaNetX MNXR101715

12. Malate dehydrogenase (ubiquinone 8 as acceptor)
   L-Malate + Ubiquinone-8 → Oxaloacetate + Ubiquinol-8  (cytosol)
   Genes: mqo
   Rhea 29084, 29086; MetaNetX MNXR101440

13. Malate dehydrogenase (menaquinone 8 as acceptor)
   L-Malate + Menaquinone 8 → Menaquinol 8 + Oxaloacetate  (cytosol)
   Genes: mqo
   Rhea 29090, 29089; MetaNetX MNXR101441

14. Fumarate reductase
   Fumarate + Menaquinol 8 → Menaquinone 8 + Succinate  (cytosol)
   Genes: frdD and frdC and frdB and frdA
   Rhea 29216, 29215; MetaNetX MNXR99637

Subsystem: Citric Acid Cycle